12-epi-fischerindole biosynthesis

Organisms with evidence: Fischerella ambigua UTEX 1903, Fischerella muscicola UTEX 1829, bacterium, Fischerella sp. SAG 46.79, Hapalosiphon welwitschii UTEX B 1830
Source: MetaCyc
The source copy stores no step order; order and directions below are inferred from shared metabolites.

Identifier: PWY-7958
Pathway class: Toxin Biosynthesis
Expected taxonomic range: Hapalosiphonaceae
Key reactions: 12-epi-fischeindole U synthase

Reactions in order:
1. L-tryptophan + D-ribulose 5-phosphate => (2S)-3-(1H-indol-3-yl)-2-isocyanopropanoate + hydroxyacetone + phosphate + formaldehyde + H2O + H+ (EC 4.1.99.25; RXN-19264)
   enzyme: L-tryptophan isonitrile synthase [Fischerella ambigua UTEX 1903], encoded by ambI2 (V5TES5), ambI1 (V5TF65)
   enzyme: L-tryptophan isonitrile synthase [Fischerella muscicola UTEX 1829], encoded by fimH1 (A0A1L1VVZ0)
   enzyme: L-tryptophan isonitrile synthase [bacterium], encoded by isnA (Q108L3)
2. (2S)-3-(1H-indol-3-yl)-2-isocyanopropanoate + 2-oxoglutarate + oxygen + H+ => 3-[(Z)-2-isocyanoethenyl]-1H-indole + succinate + 2 CO2 + H2O (EC 1.14.20.11; RXN-19268)
   enzyme: L-tryptophan isonitrile desaturase/decarboxylase (3-[(Z)-2-isocyanoethenyl]-1H-indole-forming) [Fischerella ambigua UTEX 1903], encoded by ambI3 (V5TD18); cofactors: Fe2+
   enzyme: L-tryptophan isonitrile desaturase/decarboxylase (3-[(Z)-2-isocyanoethenyl]-1H-indole-forming) [Fischerella muscicola UTEX 1829], encoded by fimH3 (A0A1L1VVY9)
3. 3-[(Z)-2-isocyanoethenyl]-1H-indole + geranyl diphosphate => 3-geranyl-3-[(Z)-2-isocyanoethenyl]-1H-indole + diphosphate (EC 2.5.1.146; RXN-19272)
   enzyme: 3-[(Z)-2-isocyanoethenyl]-1H-indole geranyltransferase [Fischerella muscicola UTEX 1829], encoded by fimD (A0A1L1VVZ8)
   enzyme: 3-[(Z)-2-isocyanoethenyl]-1H-indole geranyltransferase [Fischerella ambigua UTEX 1903], encoded by famD2 (V5TDZ4)
4. 3-geranyl-3-[(Z)-2-isocyanoethenyl]-1H-indole => 12-epi-fischerindole U (EC 5.5.1.33; RXN-19282)
   enzyme: 12-epi-fischeindole U synthase [Fischerella muscicola UTEX 1829], encoded by fimC5 (A0A1L1VVY8)
   enzyme: 12-epi-fischeindole U synthase [Fischerella sp. SAG 46.79], encoded by fisC (A0A1P8VSL7)
5. 12-epi-fischerindole U + 2-oxoglutarate + oxygen + chloride + H+ => 12-epi-fischerindole G + succinate + CO2 + H2O (EC 1.14.20.14; RXN-19283)
   enzyme: 12-epi-fischerindole chlorinase [Fischerella ambigua UTEX 1903], encoded by ambO5 (V5TDH1); cofactors: Fe2+
   enzyme: 12-epi-fischerindole U chlorinase [Hapalosiphon welwitschii UTEX B 1830], encoded by welO5 (A0A067YX61); cofactors: Fe2+
   enzyme: 12-epi-fischerindole U chlorinase [Fischerella muscicola UTEX 1829], encoded by fimB1 (A0A1L1VZ44)

Genes (13): ambI2, fimH1, isnA, ambI1, ambI3, fimH3, fimD, famD2, fimC5, fisC, ambO5, welO5, fimB1
